Resveratrol Inhibits Cisplatin-Induced Epithelial-to-Mesenchymal Transition in Ovarian Cancer Cell Lines
Resveratrol Inhibits Cisplatin-Induced Epithelial-to-Mesenchymal Transition in Ovarian Cancer Cell Lines. Sébastien Baribeau, et al. PLoS One. 2014;9(1):e86987. PMC3899376, F9

Treatment of ovarian cancer cell lines with Cisplatin results in the activation of the Erk pathway and subsequent induction of Snail expression and induction of EMT. By contrast, Resveratrol prevents Cisplatin-mediated EMT induction by antagonizing the activation of the Erk pathway, thus preventing Snail levels increase and EMT induction. Furthermore, Resveratrol could also prevent Cisplatin-induced EMT through induction of a senescence program that would block the progression of other cellular differentiation programs like EMT.

Automatic matches of the figure's words to Homo sapiens gene names (unchecked): MAPK1, SNAI1, MAPK3
